Organism: Bacillus subtilis subsp. subtilis str. 168
Source: RegPrecise 3
Regulator type: Transcription factor
Regulation mode: repressor (activator)
Size: 4 genes in 4 operons
Method: comparative genomics reconstruction; positions are relative to the first gene's start codon

Regulated operons:
- yisV. Site: CCAGCCATTTGGTTGGGTTAGGAACCAGCCA at -58 (score -2.2). Genes: yisV (BSU10880): Transcriptional regulator, GntR (GabR/MocR) family.
- ydfD. Site: TCAACCAGTTCAATAGATTTTGACCCAACCA at -55 (score -0.6). Genes: ydfD (BSU05370): Transcriptional regulator, GntR (GabR/MocR) family.
- yisU. Site: TGGCTGGTTCCTAACCCAACCAAATGGCTGG at -39 (score 6). Genes: yisU (BSU10870): Hypothetical efflux transporter, LysE family.
- ydfC. Site: TGGTTGGGTCAAAATCTATTGAACTGGTTGA at -108 (score 7). Genes: ydfC (BSU05360): Permease of the drug/metabolite transporter (DMT) superfamily.

Regulon: YdfD/YisV regulon
Biological process: Metabolite transport
Regulator family: GntR/MocR
Regulator locus tag: BSU10880, BSU05370
Regulog: YdfD/YisV - Bacillales
